Protein ubiquitination: steps and enzymes across species (part 5 of 7)

Class: Protein modification. Curated in 159 organisms.

- U-box domain-containing protein 18 (EC 2.3.2.27), 1 protein: S-ubiquitinyl-[E2 ubiquitin-conjugating enzyme]-L-cysteine + [acceptor protein]-L-lysine = [E2 ubiquitin-conjugating enzyme]-L-cysteine + N(6)-ubiquitinyl-[acceptor protein]-L-lysine.
- U-box domain-containing protein 19 (EC 2.3.2.27), 1 protein: S-ubiquitinyl-[E2 ubiquitin-conjugating enzyme]-L-cysteine + [acceptor protein]-L-lysine = [E2 ubiquitin-conjugating enzyme]-L-cysteine + N(6)-ubiquitinyl-[acceptor protein]-L-lysine.
- U-box domain-containing protein 2 (EC 2.3.2.27), 1 protein: S-ubiquitinyl-[E2 ubiquitin-conjugating enzyme]-L-cysteine + [acceptor protein]-L-lysine = [E2 ubiquitin-conjugating enzyme]-L-cysteine + N(6)-ubiquitinyl-[acceptor protein]-L-lysine.
- U-box domain-containing protein 20 (EC 2.3.2.27), 1 protein: S-ubiquitinyl-[E2 ubiquitin-conjugating enzyme]-L-cysteine + [acceptor protein]-L-lysine = [E2 ubiquitin-conjugating enzyme]-L-cysteine + N(6)-ubiquitinyl-[acceptor protein]-L-lysine.
- U-box domain-containing protein 21 (EC 2.3.2.27), 1 protein: S-ubiquitinyl-[E2 ubiquitin-conjugating enzyme]-L-cysteine + [acceptor protein]-L-lysine = [E2 ubiquitin-conjugating enzyme]-L-cysteine + N(6)-ubiquitinyl-[acceptor protein]-L-lysine.
- E3 ubiquitin-protein ligase PUB22 (EC 2.3.2.27), 1 protein: S-ubiquitinyl-[E2 ubiquitin-conjugating enzyme]-L-cysteine + [acceptor protein]-L-lysine = [E2 ubiquitin-conjugating enzyme]-L-cysteine + N(6)-ubiquitinyl-[acceptor protein]-L-lysine.
- E3 ubiquitin-protein ligase PUB23 (EC 2.3.2.27), 1 protein: S-ubiquitinyl-[E2 ubiquitin-conjugating enzyme]-L-cysteine + [acceptor protein]-L-lysine = [E2 ubiquitin-conjugating enzyme]-L-cysteine + N(6)-ubiquitinyl-[acceptor protein]-L-lysine.
- E3 ubiquitin-protein ligase PUB24 (EC 2.3.2.27), 1 protein: S-ubiquitinyl-[E2 ubiquitin-conjugating enzyme]-L-cysteine + [acceptor protein]-L-lysine = [E2 ubiquitin-conjugating enzyme]-L-cysteine + N(6)-ubiquitinyl-[acceptor protein]-L-lysine.
- U-box domain-containing protein 25 (EC 2.3.2.27), 1 protein: S-ubiquitinyl-[E2 ubiquitin-conjugating enzyme]-L-cysteine + [acceptor protein]-L-lysine = [E2 ubiquitin-conjugating enzyme]-L-cysteine + N(6)-ubiquitinyl-[acceptor protein]-L-lysine.
- U-box domain-containing protein 26 (EC 2.3.2.27), 1 protein: S-ubiquitinyl-[E2 ubiquitin-conjugating enzyme]-L-cysteine + [acceptor protein]-L-lysine = [E2 ubiquitin-conjugating enzyme]-L-cysteine + N(6)-ubiquitinyl-[acceptor protein]-L-lysine.
- U-box domain-containing protein 27 (EC 2.3.2.27), 1 protein: S-ubiquitinyl-[E2 ubiquitin-conjugating enzyme]-L-cysteine + [acceptor protein]-L-lysine = [E2 ubiquitin-conjugating enzyme]-L-cysteine + N(6)-ubiquitinyl-[acceptor protein]-L-lysine.
- U-box domain-containing protein 28 (EC 2.3.2.27), 1 protein: S-ubiquitinyl-[E2 ubiquitin-conjugating enzyme]-L-cysteine + [acceptor protein]-L-lysine = [E2 ubiquitin-conjugating enzyme]-L-cysteine + N(6)-ubiquitinyl-[acceptor protein]-L-lysine.
- U-box domain-containing protein 29 (EC 2.3.2.27), 1 protein: S-ubiquitinyl-[E2 ubiquitin-conjugating enzyme]-L-cysteine + [acceptor protein]-L-lysine = [E2 ubiquitin-conjugating enzyme]-L-cysteine + N(6)-ubiquitinyl-[acceptor protein]-L-lysine.
- U-box domain-containing protein 3 (EC 2.3.2.27), 1 protein: S-ubiquitinyl-[E2 ubiquitin-conjugating enzyme]-L-cysteine + [acceptor protein]-L-lysine = [E2 ubiquitin-conjugating enzyme]-L-cysteine + N(6)-ubiquitinyl-[acceptor protein]-L-lysine.
- U-box domain-containing protein 30 (EC 2.3.2.27), 1 protein: S-ubiquitinyl-[E2 ubiquitin-conjugating enzyme]-L-cysteine + [acceptor protein]-L-lysine = [E2 ubiquitin-conjugating enzyme]-L-cysteine + N(6)-ubiquitinyl-[acceptor protein]-L-lysine.
- U-box domain-containing protein 31 (EC 2.3.2.27), 1 protein: S-ubiquitinyl-[E2 ubiquitin-conjugating enzyme]-L-cysteine + [acceptor protein]-L-lysine = [E2 ubiquitin-conjugating enzyme]-L-cysteine + N(6)-ubiquitinyl-[acceptor protein]-L-lysine.
- U-box domain-containing protein 32 (EC 2.3.2.27), 1 protein: S-ubiquitinyl-[E2 ubiquitin-conjugating enzyme]-L-cysteine + [acceptor protein]-L-lysine = [E2 ubiquitin-conjugating enzyme]-L-cysteine + N(6)-ubiquitinyl-[acceptor protein]-L-lysine.
- U-box domain-containing protein 33 (EC 2.3.2.27, 2.7.11.-), 1 protein: L-seryl-[protein] + ATP = O-phospho-L-seryl-[protein] + ADP + H(+); L-threonyl-[protein] + ATP = O-phospho-L-threonyl-[protein] + ADP + H(+); S-ubiquitinyl-[E2 ubiquitin-conjugating enzyme]-L-cysteine + [acceptor protein]-L-lysine = [E2 ubiquitin-conjugating enzyme]-L-cysteine + N(6)-ubiquitinyl-[acceptor protein]-L-lysine.
- U-box domain-containing protein 34 (EC 2.3.2.27, 2.7.11.-), 1 protein: L-seryl-[protein] + ATP = O-phospho-L-seryl-[protein] + ADP + H(+); L-threonyl-[protein] + ATP = O-phospho-L-threonyl-[protein] + ADP + H(+); S-ubiquitinyl-[E2 ubiquitin-conjugating enzyme]-L-cysteine + [acceptor protein]-L-lysine = [E2 ubiquitin-conjugating enzyme]-L-cysteine + N(6)-ubiquitinyl-[acceptor protein]-L-lysine.
- U-box domain-containing protein 35 (EC 2.3.2.27, 2.7.11.-), 1 protein: L-seryl-[protein] + ATP = O-phospho-L-seryl-[protein] + ADP + H(+); L-threonyl-[protein] + ATP = O-phospho-L-threonyl-[protein] + ADP + H(+); S-ubiquitinyl-[E2 ubiquitin-conjugating enzyme]-L-cysteine + [acceptor protein]-L-lysine = [E2 ubiquitin-conjugating enzyme]-L-cysteine + N(6)-ubiquitinyl-[acceptor protein]-L-lysine.
- U-box domain-containing protein 36 (EC 2.3.2.27), 1 protein: S-ubiquitinyl-[E2 ubiquitin-conjugating enzyme]-L-cysteine + [acceptor protein]-L-lysine = [E2 ubiquitin-conjugating enzyme]-L-cysteine + N(6)-ubiquitinyl-[acceptor protein]-L-lysine.
- U-box domain-containing protein 37 (EC 2.3.2.27), 1 protein: S-ubiquitinyl-[E2 ubiquitin-conjugating enzyme]-L-cysteine + [acceptor protein]-L-lysine = [E2 ubiquitin-conjugating enzyme]-L-cysteine + N(6)-ubiquitinyl-[acceptor protein]-L-lysine.
- U-box domain-containing protein 38 (EC 2.3.2.27), 1 protein: S-ubiquitinyl-[E2 ubiquitin-conjugating enzyme]-L-cysteine + [acceptor protein]-L-lysine = [E2 ubiquitin-conjugating enzyme]-L-cysteine + N(6)-ubiquitinyl-[acceptor protein]-L-lysine.
- U-box domain-containing protein 39 (EC 2.3.2.27), 1 protein: S-ubiquitinyl-[E2 ubiquitin-conjugating enzyme]-L-cysteine + [acceptor protein]-L-lysine = [E2 ubiquitin-conjugating enzyme]-L-cysteine + N(6)-ubiquitinyl-[acceptor protein]-L-lysine.
- U-box domain-containing protein 40 (EC 2.3.2.27), 1 protein: S-ubiquitinyl-[E2 ubiquitin-conjugating enzyme]-L-cysteine + [acceptor protein]-L-lysine = [E2 ubiquitin-conjugating enzyme]-L-cysteine + N(6)-ubiquitinyl-[acceptor protein]-L-lysine.
- U-box domain-containing protein 41 (EC 2.3.2.27), 1 protein: S-ubiquitinyl-[E2 ubiquitin-conjugating enzyme]-L-cysteine + [acceptor protein]-L-lysine = [E2 ubiquitin-conjugating enzyme]-L-cysteine + N(6)-ubiquitinyl-[acceptor protein]-L-lysine.
- Putative U-box domain-containing protein 42 (EC 2.3.2.27), 1 protein: S-ubiquitinyl-[E2 ubiquitin-conjugating enzyme]-L-cysteine + [acceptor protein]-L-lysine = [E2 ubiquitin-conjugating enzyme]-L-cysteine + N(6)-ubiquitinyl-[acceptor protein]-L-lysine.
- U-box domain-containing protein 43 (EC 2.3.2.27), 1 protein: S-ubiquitinyl-[E2 ubiquitin-conjugating enzyme]-L-cysteine + [acceptor protein]-L-lysine = [E2 ubiquitin-conjugating enzyme]-L-cysteine + N(6)-ubiquitinyl-[acceptor protein]-L-lysine.
- U-box domain-containing protein 44 (EC 2.3.2.27), 1 protein: S-ubiquitinyl-[E2 ubiquitin-conjugating enzyme]-L-cysteine + [acceptor protein]-L-lysine = [E2 ubiquitin-conjugating enzyme]-L-cysteine + N(6)-ubiquitinyl-[acceptor protein]-L-lysine.
- U-box domain-containing protein 45 (EC 2.3.2.27), 1 protein: S-ubiquitinyl-[E2 ubiquitin-conjugating enzyme]-L-cysteine + [acceptor protein]-L-lysine = [E2 ubiquitin-conjugating enzyme]-L-cysteine + N(6)-ubiquitinyl-[acceptor protein]-L-lysine.
- Putative U-box domain-containing protein 46 (EC 2.3.2.27), 1 protein: S-ubiquitinyl-[E2 ubiquitin-conjugating enzyme]-L-cysteine + [acceptor protein]-L-lysine = [E2 ubiquitin-conjugating enzyme]-L-cysteine + N(6)-ubiquitinyl-[acceptor protein]-L-lysine.
- Putative U-box domain-containing protein 47 (EC 2.3.2.27), 1 protein: S-ubiquitinyl-[E2 ubiquitin-conjugating enzyme]-L-cysteine + [acceptor protein]-L-lysine = [E2 ubiquitin-conjugating enzyme]-L-cysteine + N(6)-ubiquitinyl-[acceptor protein]-L-lysine.
- U-box domain-containing protein 48 (EC 2.3.2.27), 1 protein: S-ubiquitinyl-[E2 ubiquitin-conjugating enzyme]-L-cysteine + [acceptor protein]-L-lysine = [E2 ubiquitin-conjugating enzyme]-L-cysteine + N(6)-ubiquitinyl-[acceptor protein]-L-lysine.
- U-box domain-containing protein 5 (EC 2.3.2.27), 1 protein: S-ubiquitinyl-[E2 ubiquitin-conjugating enzyme]-L-cysteine + [acceptor protein]-L-lysine = [E2 ubiquitin-conjugating enzyme]-L-cysteine + N(6)-ubiquitinyl-[acceptor protein]-L-lysine.
- Putative U-box domain-containing protein 50 (EC 2.3.2.27), 1 protein: S-ubiquitinyl-[E2 ubiquitin-conjugating enzyme]-L-cysteine + [acceptor protein]-L-lysine = [E2 ubiquitin-conjugating enzyme]-L-cysteine + N(6)-ubiquitinyl-[acceptor protein]-L-lysine.
- U-box domain-containing protein 51 (EC 2.3.2.27, 2.7.11.-), 1 protein: L-seryl-[protein] + ATP = O-phospho-L-seryl-[protein] + ADP + H(+); L-threonyl-[protein] + ATP = O-phospho-L-threonyl-[protein] + ADP + H(+); S-ubiquitinyl-[E2 ubiquitin-conjugating enzyme]-L-cysteine + [acceptor protein]-L-lysine = [E2 ubiquitin-conjugating enzyme]-L-cysteine + N(6)-ubiquitinyl-[acceptor protein]-L-lysine.
- U-box domain-containing protein 52 (EC 2.3.2.27, 2.7.11.-), 1 protein: L-seryl-[protein] + ATP = O-phospho-L-seryl-[protein] + ADP + H(+); L-threonyl-[protein] + ATP = O-phospho-L-threonyl-[protein] + ADP + H(+); S-ubiquitinyl-[E2 ubiquitin-conjugating enzyme]-L-cysteine + [acceptor protein]-L-lysine = [E2 ubiquitin-conjugating enzyme]-L-cysteine + N(6)-ubiquitinyl-[acceptor protein]-L-lysine.
- Putative U-box domain-containing protein 53 (EC 2.3.2.27, 2.7.11.-), 1 protein: L-seryl-[protein] + ATP = O-phospho-L-seryl-[protein] + ADP + H(+); L-threonyl-[protein] + ATP = O-phospho-L-threonyl-[protein] + ADP + H(+); S-ubiquitinyl-[E2 ubiquitin-conjugating enzyme]-L-cysteine + [acceptor protein]-L-lysine = [E2 ubiquitin-conjugating enzyme]-L-cysteine + N(6)-ubiquitinyl-[acceptor protein]-L-lysine.
- U-box domain-containing protein 54 (EC 2.3.2.27), 1 protein: S-ubiquitinyl-[E2 ubiquitin-conjugating enzyme]-L-cysteine + [acceptor protein]-L-lysine = [E2 ubiquitin-conjugating enzyme]-L-cysteine + N(6)-ubiquitinyl-[acceptor protein]-L-lysine.
- Putative U-box domain-containing protein 55 (EC 2.3.2.27), 1 protein: S-ubiquitinyl-[E2 ubiquitin-conjugating enzyme]-L-cysteine + [acceptor protein]-L-lysine = [E2 ubiquitin-conjugating enzyme]-L-cysteine + N(6)-ubiquitinyl-[acceptor protein]-L-lysine.
- U-box domain-containing protein 56 (EC 2.3.2.27), 1 protein: S-ubiquitinyl-[E2 ubiquitin-conjugating enzyme]-L-cysteine + [acceptor protein]-L-lysine = [E2 ubiquitin-conjugating enzyme]-L-cysteine + N(6)-ubiquitinyl-[acceptor protein]-L-lysine.
- Putative U-box domain-containing protein 58 (EC 2.3.2.27), 1 protein: S-ubiquitinyl-[E2 ubiquitin-conjugating enzyme]-L-cysteine + [acceptor protein]-L-lysine = [E2 ubiquitin-conjugating enzyme]-L-cysteine + N(6)-ubiquitinyl-[acceptor protein]-L-lysine.
- U-box domain-containing protein 6 (EC 2.3.2.27), 1 protein: S-ubiquitinyl-[E2 ubiquitin-conjugating enzyme]-L-cysteine + [acceptor protein]-L-lysine = [E2 ubiquitin-conjugating enzyme]-L-cysteine + N(6)-ubiquitinyl-[acceptor protein]-L-lysine.
- U-box domain-containing protein 62 (EC 2.3.2.27), 1 protein: S-ubiquitinyl-[E2 ubiquitin-conjugating enzyme]-L-cysteine + [acceptor protein]-L-lysine = [E2 ubiquitin-conjugating enzyme]-L-cysteine + N(6)-ubiquitinyl-[acceptor protein]-L-lysine.
- U-box domain-containing protein 63 (EC 2.3.2.27), 1 protein: S-ubiquitinyl-[E2 ubiquitin-conjugating enzyme]-L-cysteine + [acceptor protein]-L-lysine = [E2 ubiquitin-conjugating enzyme]-L-cysteine + N(6)-ubiquitinyl-[acceptor protein]-L-lysine.
- U-box domain-containing protein 7 (EC 2.3.2.27), 1 protein: S-ubiquitinyl-[E2 ubiquitin-conjugating enzyme]-L-cysteine + [acceptor protein]-L-lysine = [E2 ubiquitin-conjugating enzyme]-L-cysteine + N(6)-ubiquitinyl-[acceptor protein]-L-lysine.
- U-box domain-containing protein 8 (EC 2.3.2.27), 1 protein: S-ubiquitinyl-[E2 ubiquitin-conjugating enzyme]-L-cysteine + [acceptor protein]-L-lysine = [E2 ubiquitin-conjugating enzyme]-L-cysteine + N(6)-ubiquitinyl-[acceptor protein]-L-lysine.
- U-box domain-containing protein 9 (EC 2.3.2.27), 1 protein: S-ubiquitinyl-[E2 ubiquitin-conjugating enzyme]-L-cysteine + [acceptor protein]-L-lysine = [E2 ubiquitin-conjugating enzyme]-L-cysteine + N(6)-ubiquitinyl-[acceptor protein]-L-lysine.
- RING-box protein 1a, 1 protein
- RING-box protein 1b, 1 protein
- E3 ubiquitin-protein ligase RDUF1 (EC 2.3.2.27), 1 protein: S-ubiquitinyl-[E2 ubiquitin-conjugating enzyme]-L-cysteine + [acceptor protein]-L-lysine = [E2 ubiquitin-conjugating enzyme]-L-cysteine + N(6)-ubiquitinyl-[acceptor protein]-L-lysine.
- Probable E3 ubiquitin-protein ligase BAH1-like (EC 2.3.2.27), 1 protein: S-ubiquitinyl-[E2 ubiquitin-conjugating enzyme]-L-cysteine + [acceptor protein]-L-lysine = [E2 ubiquitin-conjugating enzyme]-L-cysteine + N(6)-ubiquitinyl-[acceptor protein]-L-lysine.
- Putative E3 ubiquitin-protein ligase RF298 (EC 2.3.2.27), 1 protein: S-ubiquitinyl-[E2 ubiquitin-conjugating enzyme]-L-cysteine + [acceptor protein]-L-lysine = [E2 ubiquitin-conjugating enzyme]-L-cysteine + N(6)-ubiquitinyl-[acceptor protein]-L-lysine.
- Putative E3 ubiquitin-protein ligase RF4 (EC 2.3.2.27), 1 protein: S-ubiquitinyl-[E2 ubiquitin-conjugating enzyme]-L-cysteine + [acceptor protein]-L-lysine = [E2 ubiquitin-conjugating enzyme]-L-cysteine + N(6)-ubiquitinyl-[acceptor protein]-L-lysine.
- E3 ubiquitin-protein ligase RFI2 (EC 2.3.2.27), 1 protein: S-ubiquitinyl-[E2 ubiquitin-conjugating enzyme]-L-cysteine + [acceptor protein]-L-lysine = [E2 ubiquitin-conjugating enzyme]-L-cysteine + N(6)-ubiquitinyl-[acceptor protein]-L-lysine.
- Probable E3 ubiquitin-protein ligase RHA1A (EC 2.3.2.27), 1 protein: S-ubiquitinyl-[E2 ubiquitin-conjugating enzyme]-L-cysteine + [acceptor protein]-L-lysine = [E2 ubiquitin-conjugating enzyme]-L-cysteine + N(6)-ubiquitinyl-[acceptor protein]-L-lysine.
- E3 ubiquitin-protein ligase RHA1B (EC 2.3.2.27), 1 protein: S-ubiquitinyl-[E2 ubiquitin-conjugating enzyme]-L-cysteine + [acceptor protein]-L-lysine = [E2 ubiquitin-conjugating enzyme]-L-cysteine + N(6)-ubiquitinyl-[acceptor protein]-L-lysine.
- E3 ubiquitin-protein ligase RHA2A (EC 2.3.2.27), 1 protein: S-ubiquitinyl-[E2 ubiquitin-conjugating enzyme]-L-cysteine + [acceptor protein]-L-lysine = [E2 ubiquitin-conjugating enzyme]-L-cysteine + N(6)-ubiquitinyl-[acceptor protein]-L-lysine.
- E3 ubiquitin-protein ligase RHA2B (EC 2.3.2.27), 1 protein: S-ubiquitinyl-[E2 ubiquitin-conjugating enzyme]-L-cysteine + [acceptor protein]-L-lysine = [E2 ubiquitin-conjugating enzyme]-L-cysteine + N(6)-ubiquitinyl-[acceptor protein]-L-lysine.
- Probable E3 ubiquitin-protein ligase RHA4A (EC 2.3.2.27), 1 protein: S-ubiquitinyl-[E2 ubiquitin-conjugating enzyme]-L-cysteine + [acceptor protein]-L-lysine = [E2 ubiquitin-conjugating enzyme]-L-cysteine + N(6)-ubiquitinyl-[acceptor protein]-L-lysine.
- Probable E3 ubiquitin-protein ligase RHB1A (EC 2.3.2.27), 1 protein: S-ubiquitinyl-[E2 ubiquitin-conjugating enzyme]-L-cysteine + [acceptor protein]-L-lysine = [E2 ubiquitin-conjugating enzyme]-L-cysteine + N(6)-ubiquitinyl-[acceptor protein]-L-lysine.
- Probable E3 ubiquitin-protein ligase RHC1A (EC 2.3.2.27), 1 protein: S-ubiquitinyl-[E2 ubiquitin-conjugating enzyme]-L-cysteine + [acceptor protein]-L-lysine = [E2 ubiquitin-conjugating enzyme]-L-cysteine + N(6)-ubiquitinyl-[acceptor protein]-L-lysine.
- Probable E3 ubiquitin-protein ligase RHC2A (EC 2.3.2.27), 1 protein: S-ubiquitinyl-[E2 ubiquitin-conjugating enzyme]-L-cysteine + [acceptor protein]-L-lysine = [E2 ubiquitin-conjugating enzyme]-L-cysteine + N(6)-ubiquitinyl-[acceptor protein]-L-lysine.
- E3 ubiquitin-protein ligase RHF1A (EC 2.3.2.27), 1 protein: S-ubiquitinyl-[E2 ubiquitin-conjugating enzyme]-L-cysteine + [acceptor protein]-L-lysine = [E2 ubiquitin-conjugating enzyme]-L-cysteine + N(6)-ubiquitinyl-[acceptor protein]-L-lysine.
- E3 ubiquitin-protein ligase RHF2A (EC 2.3.2.27), 1 protein: S-ubiquitinyl-[E2 ubiquitin-conjugating enzyme]-L-cysteine + [acceptor protein]-L-lysine = [E2 ubiquitin-conjugating enzyme]-L-cysteine + N(6)-ubiquitinyl-[acceptor protein]-L-lysine.
- Probable E3 ubiquitin-protein ligase RHG1A (EC 2.3.2.27), 1 protein: S-ubiquitinyl-[E2 ubiquitin-conjugating enzyme]-L-cysteine + [acceptor protein]-L-lysine = [E2 ubiquitin-conjugating enzyme]-L-cysteine + N(6)-ubiquitinyl-[acceptor protein]-L-lysine.
- Probable E3 ubiquitin-protein ligase RHY1A (EC 2.3.2.27), 1 protein: S-ubiquitinyl-[E2 ubiquitin-conjugating enzyme]-L-cysteine + [acceptor protein]-L-lysine = [E2 ubiquitin-conjugating enzyme]-L-cysteine + N(6)-ubiquitinyl-[acceptor protein]-L-lysine.
- E3 ubiquitin protein ligase RIE1 (EC 2.3.2.27), 1 protein: S-ubiquitinyl-[E2 ubiquitin-conjugating enzyme]-L-cysteine + [acceptor protein]-L-lysine = [E2 ubiquitin-conjugating enzyme]-L-cysteine + N(6)-ubiquitinyl-[acceptor protein]-L-lysine.
- E3 ubiquitin protein ligase RIN2 (EC 2.3.2.27), 1 protein: S-ubiquitinyl-[E2 ubiquitin-conjugating enzyme]-L-cysteine + [acceptor protein]-L-lysine = [E2 ubiquitin-conjugating enzyme]-L-cysteine + N(6)-ubiquitinyl-[acceptor protein]-L-lysine.
- E3 ubiquitin protein ligase RIN3 (EC 2.3.2.27), 1 protein: S-ubiquitinyl-[E2 ubiquitin-conjugating enzyme]-L-cysteine + [acceptor protein]-L-lysine = [E2 ubiquitin-conjugating enzyme]-L-cysteine + N(6)-ubiquitinyl-[acceptor protein]-L-lysine.
- Putative E3 ubiquitin-protein ligase RING1a (EC 2.3.2.27), 1 protein: S-ubiquitinyl-[E2 ubiquitin-conjugating enzyme]-L-cysteine + [acceptor protein]-L-lysine = [E2 ubiquitin-conjugating enzyme]-L-cysteine + N(6)-ubiquitinyl-[acceptor protein]-L-lysine.
- Putative E3 ubiquitin-protein ligase RING1b (EC 2.3.2.27), 1 protein: S-ubiquitinyl-[E2 ubiquitin-conjugating enzyme]-L-cysteine + [acceptor protein]-L-lysine = [E2 ubiquitin-conjugating enzyme]-L-cysteine + N(6)-ubiquitinyl-[acceptor protein]-L-lysine.
- E3 ubiquitin-protein ligase RMA1 (EC 2.3.2.27), 1 protein: S-ubiquitinyl-[E2 ubiquitin-conjugating enzyme]-L-cysteine + [acceptor protein]-L-lysine = [E2 ubiquitin-conjugating enzyme]-L-cysteine + N(6)-ubiquitinyl-[acceptor protein]-L-lysine.
- E3 ubiquitin-protein ligase RMA2 (EC 2.3.2.27), 1 protein: S-ubiquitinyl-[E2 ubiquitin-conjugating enzyme]-L-cysteine + [acceptor protein]-L-lysine = [E2 ubiquitin-conjugating enzyme]-L-cysteine + N(6)-ubiquitinyl-[acceptor protein]-L-lysine.
- E3 ubiquitin-protein ligase RMA3 (EC 2.3.2.27), 1 protein: S-ubiquitinyl-[E2 ubiquitin-conjugating enzyme]-L-cysteine + [acceptor protein]-L-lysine = [E2 ubiquitin-conjugating enzyme]-L-cysteine + N(6)-ubiquitinyl-[acceptor protein]-L-lysine.
- Root phototropism protein 2, 1 protein
- Root phototropism protein 3, 1 protein
- E3 ubiquitin-protein ligase RSL1 (EC 2.3.2.31), 1 protein: [E2 ubiquitin-conjugating enzyme]-S-ubiquitinyl-L-cysteine + [acceptor protein]-L-lysine = [E2 ubiquitin-conjugating enzyme]-L-cysteine + [acceptor protein]-N(6)-ubiquitinyl-L-lysine.
- E3 ubiquitin-protein ligase RZFP34 (EC 2.3.2.27), 1 protein: S-ubiquitinyl-[E2 ubiquitin-conjugating enzyme]-L-cysteine + [acceptor protein]-L-lysine = [E2 ubiquitin-conjugating enzyme]-L-cysteine + N(6)-ubiquitinyl-[acceptor protein]-L-lysine.
- BTB/POZ domain-containing protein SETH6, 1 protein
- E3 ubiquitin-protein ligase SGIP1 (EC 2.3.2.27), 1 protein: S-ubiquitinyl-[E2 ubiquitin-conjugating enzyme]-L-cysteine + [acceptor protein]-L-lysine = [E2 ubiquitin-conjugating enzyme]-L-cysteine + N(6)-ubiquitinyl-[acceptor protein]-L-lysine.
- E3 ubiquitin-protein ligase SGR9, amyloplastic (EC 2.3.2.27), 1 protein: S-ubiquitinyl-[E2 ubiquitin-conjugating enzyme]-L-cysteine + [acceptor protein]-L-lysine = [E2 ubiquitin-conjugating enzyme]-L-cysteine + N(6)-ubiquitinyl-[acceptor protein]-L-lysine.
- Putative E3 ubiquitin-protein ligase SINAT1 (EC 2.3.2.27), 1 protein: S-ubiquitinyl-[E2 ubiquitin-conjugating enzyme]-L-cysteine + [acceptor protein]-L-lysine = [E2 ubiquitin-conjugating enzyme]-L-cysteine + N(6)-ubiquitinyl-[acceptor protein]-L-lysine.
- E3 ubiquitin-protein ligase SINAT2 (EC 2.3.2.27), 1 protein: S-ubiquitinyl-[E2 ubiquitin-conjugating enzyme]-L-cysteine + [acceptor protein]-L-lysine = [E2 ubiquitin-conjugating enzyme]-L-cysteine + N(6)-ubiquitinyl-[acceptor protein]-L-lysine.
- E3 ubiquitin-protein ligase SINAT3 (EC 2.3.2.27), 1 protein: S-ubiquitinyl-[E2 ubiquitin-conjugating enzyme]-L-cysteine + [acceptor protein]-L-lysine = [E2 ubiquitin-conjugating enzyme]-L-cysteine + N(6)-ubiquitinyl-[acceptor protein]-L-lysine.
- E3 ubiquitin-protein ligase SINAT4 (EC 2.3.2.27), 1 protein: S-ubiquitinyl-[E2 ubiquitin-conjugating enzyme]-L-cysteine + [acceptor protein]-L-lysine = [E2 ubiquitin-conjugating enzyme]-L-cysteine + N(6)-ubiquitinyl-[acceptor protein]-L-lysine.
- E3 ubiquitin-protein ligase SINAT5 (EC 2.3.2.27), 1 protein: S-ubiquitinyl-[E2 ubiquitin-conjugating enzyme]-L-cysteine + [acceptor protein]-L-lysine = [E2 ubiquitin-conjugating enzyme]-L-cysteine + N(6)-ubiquitinyl-[acceptor protein]-L-lysine.
- E3 ubiquitin-protein ligase SIS3 (EC 2.3.2.27), 1 protein: S-ubiquitinyl-[E2 ubiquitin-conjugating enzyme]-L-cysteine + [acceptor protein]-L-lysine = [E2 ubiquitin-conjugating enzyme]-L-cysteine + N(6)-ubiquitinyl-[acceptor protein]-L-lysine.
- F-box protein SKIP1, 1 protein
- F-box/kelch-repeat protein SKIP11, 1 protein
- F-box protein SKIP14, 1 protein
- SKP1-interacting partner 15, 1 protein
- F-box protein SKIP16, 1 protein
- F-box protein SKIP17, 1 protein
- F-box protein SKIP19, 1 protein
- F-box protein SKIP2, 1 protein
- F-box/kelch-repeat protein SKIP20, 1 protein
- F-box protein SKIP22, 1 protein
- F-box protein SKIP23, 1 protein
- F-box protein SKIP24, 1 protein
- F-box/kelch-repeat protein SKIP25, 1 protein
- F-box protein SKIP27, 1 protein
- F-box protein SKIP28, 1 protein
- F-box protein SKIP3, 1 protein
- F-box/kelch-repeat protein SKIP30, 1 protein
- F-box protein SKIP31, 1 protein
- F-box protein 7, 1 protein
- F-box/kelch-repeat protein SKIP4, 1 protein
- F-box protein SKIP5, 1 protein
- F-box/kelch-repeat protein SKIP6, 1 protein
- F-box protein SKIP8, 1 protein
- SKP1-like protein 1A, 1 protein
- SKP1-like protein 1B, 1 protein
- F-box protein SKP2A, 1 protein
- F-box protein SNE, 1 protein
- E3 ubiquitin-protein ligase SP1 (EC 2.3.2.27), 1 protein: S-ubiquitinyl-[E2 ubiquitin-conjugating enzyme]-L-cysteine + [acceptor protein]-L-lysine = [E2 ubiquitin-conjugating enzyme]-L-cysteine + N(6)-ubiquitinyl-[acceptor protein]-L-lysine.
- E3 ubiquitin-protein ligase SPL1 (EC 2.3.2.27), 1 protein: S-ubiquitinyl-[E2 ubiquitin-conjugating enzyme]-L-cysteine + [acceptor protein]-L-lysine = [E2 ubiquitin-conjugating enzyme]-L-cysteine + N(6)-ubiquitinyl-[acceptor protein]-L-lysine.
- E3 ubiquitin-protein ligase SPL2 (EC 2.3.2.27), 1 protein: S-ubiquitinyl-[E2 ubiquitin-conjugating enzyme]-L-cysteine + [acceptor protein]-L-lysine = [E2 ubiquitin-conjugating enzyme]-L-cysteine + N(6)-ubiquitinyl-[acceptor protein]-L-lysine.
- BTB/POZ domain-containing protein SR1IP1, 1 protein
- Probable E3 ubiquitin ligase SUD1 (EC 2.3.2.27), 1 protein: S-ubiquitinyl-[E2 ubiquitin-conjugating enzyme]-L-cysteine + [acceptor protein]-L-lysine = [E2 ubiquitin-conjugating enzyme]-L-cysteine + N(6)-ubiquitinyl-[acceptor protein]-L-lysine.
- THO complex subunit 6, 1 protein
- Protein TRANSPORT INHIBITOR RESPONSE 1, 1 protein
- Tubby-like F-box protein 10, 1 protein
- Tubby-like F-box protein 9, 1 protein
- Ubiquitin-conjugating enzyme E2 10 (EC 2.3.2.23), 1 protein: S-ubiquitinyl-[E1 ubiquitin-activating enzyme]-L-cysteine + [E2 ubiquitin-conjugating enzyme]-L-cysteine = [E1 ubiquitin-activating enzyme]-L-cysteine + S-ubiquitinyl-[E2 ubiquitin-conjugating enzyme]-L-cysteine.
- Ubiquitin-conjugating enzyme E2 11 (EC 2.3.2.23), 1 protein: S-ubiquitinyl-[E1 ubiquitin-activating enzyme]-L-cysteine + [E2 ubiquitin-conjugating enzyme]-L-cysteine = [E1 ubiquitin-activating enzyme]-L-cysteine + S-ubiquitinyl-[E2 ubiquitin-conjugating enzyme]-L-cysteine.
- Probable ubiquitin-conjugating enzyme E2 12 (EC 2.3.2.23), 1 protein: S-ubiquitinyl-[E1 ubiquitin-activating enzyme]-L-cysteine + [E2 ubiquitin-conjugating enzyme]-L-cysteine = [E1 ubiquitin-activating enzyme]-L-cysteine + S-ubiquitinyl-[E2 ubiquitin-conjugating enzyme]-L-cysteine.
- Ubiquitin-conjugating enzyme 15 (EC 2.3.2.23), 1 protein: S-ubiquitinyl-[E1 ubiquitin-activating enzyme]-L-cysteine + [E2 ubiquitin-conjugating enzyme]-L-cysteine = [E1 ubiquitin-activating enzyme]-L-cysteine + S-ubiquitinyl-[E2 ubiquitin-conjugating enzyme]-L-cysteine.
- Probable ubiquitin-conjugating enzyme E2 16 (EC 2.3.2.23), 1 protein: S-ubiquitinyl-[E1 ubiquitin-activating enzyme]-L-cysteine + [E2 ubiquitin-conjugating enzyme]-L-cysteine = [E1 ubiquitin-activating enzyme]-L-cysteine + S-ubiquitinyl-[E2 ubiquitin-conjugating enzyme]-L-cysteine.
- Probable ubiquitin-conjugating enzyme E2 17 (EC 2.3.2.23), 1 protein: S-ubiquitinyl-[E1 ubiquitin-activating enzyme]-L-cysteine + [E2 ubiquitin-conjugating enzyme]-L-cysteine = [E1 ubiquitin-activating enzyme]-L-cysteine + S-ubiquitinyl-[E2 ubiquitin-conjugating enzyme]-L-cysteine.
- Probable ubiquitin-conjugating enzyme E2 18 (EC 2.3.2.23), 1 protein: S-ubiquitinyl-[E1 ubiquitin-activating enzyme]-L-cysteine + [E2 ubiquitin-conjugating enzyme]-L-cysteine = [E1 ubiquitin-activating enzyme]-L-cysteine + S-ubiquitinyl-[E2 ubiquitin-conjugating enzyme]-L-cysteine.
- Ubiquitin-conjugating enzyme E2 19 (EC 2.3.2.23), 1 protein: S-ubiquitinyl-[E1 ubiquitin-activating enzyme]-L-cysteine + [E2 ubiquitin-conjugating enzyme]-L-cysteine = [E1 ubiquitin-activating enzyme]-L-cysteine + S-ubiquitinyl-[E2 ubiquitin-conjugating enzyme]-L-cysteine.
- Ubiquitin-conjugating enzyme E2 20 (EC 2.3.2.23), 1 protein: S-ubiquitinyl-[E1 ubiquitin-activating enzyme]-L-cysteine + [E2 ubiquitin-conjugating enzyme]-L-cysteine = [E1 ubiquitin-activating enzyme]-L-cysteine + S-ubiquitinyl-[E2 ubiquitin-conjugating enzyme]-L-cysteine.
- Ubiquitin-conjugating enzyme E2 22 (EC 2.3.2.23), 1 protein: S-ubiquitinyl-[E1 ubiquitin-activating enzyme]-L-cysteine + [E2 ubiquitin-conjugating enzyme]-L-cysteine = [E1 ubiquitin-activating enzyme]-L-cysteine + S-ubiquitinyl-[E2 ubiquitin-conjugating enzyme]-L-cysteine.
- Probable ubiquitin-conjugating enzyme E2 23 (EC 2.3.2.23), 1 protein: S-ubiquitinyl-[E1 ubiquitin-activating enzyme]-L-cysteine + [E2 ubiquitin-conjugating enzyme]-L-cysteine = [E1 ubiquitin-activating enzyme]-L-cysteine + S-ubiquitinyl-[E2 ubiquitin-conjugating enzyme]-L-cysteine.
- Probable ubiquitin-conjugating enzyme E2 24 (EC 2.3.2.23), 1 protein: S-ubiquitinyl-[E1 ubiquitin-activating enzyme]-L-cysteine + [E2 ubiquitin-conjugating enzyme]-L-cysteine = [E1 ubiquitin-activating enzyme]-L-cysteine + S-ubiquitinyl-[E2 ubiquitin-conjugating enzyme]-L-cysteine.
- Probable ubiquitin-conjugating enzyme E2 25 (EC 2.3.2.23), 1 protein: S-ubiquitinyl-[E1 ubiquitin-activating enzyme]-L-cysteine + [E2 ubiquitin-conjugating enzyme]-L-cysteine = [E1 ubiquitin-activating enzyme]-L-cysteine + S-ubiquitinyl-[E2 ubiquitin-conjugating enzyme]-L-cysteine.
- Probable ubiquitin-conjugating enzyme E2 26 (EC 2.3.2.23), 1 protein: S-ubiquitinyl-[E1 ubiquitin-activating enzyme]-L-cysteine + [E2 ubiquitin-conjugating enzyme]-L-cysteine = [E1 ubiquitin-activating enzyme]-L-cysteine + S-ubiquitinyl-[E2 ubiquitin-conjugating enzyme]-L-cysteine.
- Ubiquitin-conjugating enzyme E2 27 (EC 2.3.2.23), 1 protein: S-ubiquitinyl-[E1 ubiquitin-activating enzyme]-L-cysteine + [E2 ubiquitin-conjugating enzyme]-L-cysteine = [E1 ubiquitin-activating enzyme]-L-cysteine + S-ubiquitinyl-[E2 ubiquitin-conjugating enzyme]-L-cysteine.
- Ubiquitin-conjugating enzyme E2 28 (EC 2.3.2.23), 1 protein: S-ubiquitinyl-[E1 ubiquitin-activating enzyme]-L-cysteine + [E2 ubiquitin-conjugating enzyme]-L-cysteine = [E1 ubiquitin-activating enzyme]-L-cysteine + S-ubiquitinyl-[E2 ubiquitin-conjugating enzyme]-L-cysteine.
- Ubiquitin-conjugating enzyme E2 29 (EC 2.3.2.23), 1 protein: S-ubiquitinyl-[E1 ubiquitin-activating enzyme]-L-cysteine + [E2 ubiquitin-conjugating enzyme]-L-cysteine = [E1 ubiquitin-activating enzyme]-L-cysteine + S-ubiquitinyl-[E2 ubiquitin-conjugating enzyme]-L-cysteine.
- Ubiquitin-conjugating enzyme E2 3 (EC 2.3.2.23), 1 protein: S-ubiquitinyl-[E1 ubiquitin-activating enzyme]-L-cysteine + [E2 ubiquitin-conjugating enzyme]-L-cysteine = [E1 ubiquitin-activating enzyme]-L-cysteine + S-ubiquitinyl-[E2 ubiquitin-conjugating enzyme]-L-cysteine.
- Ubiquitin-conjugating enzyme E2 30 (EC 2.3.2.23), 1 protein: S-ubiquitinyl-[E1 ubiquitin-activating enzyme]-L-cysteine + [E2 ubiquitin-conjugating enzyme]-L-cysteine = [E1 ubiquitin-activating enzyme]-L-cysteine + S-ubiquitinyl-[E2 ubiquitin-conjugating enzyme]-L-cysteine.
- Probable ubiquitin-conjugating enzyme E2 31 (EC 2.3.2.23), 1 protein: S-ubiquitinyl-[E1 ubiquitin-activating enzyme]-L-cysteine + [E2 ubiquitin-conjugating enzyme]-L-cysteine = [E1 ubiquitin-activating enzyme]-L-cysteine + S-ubiquitinyl-[E2 ubiquitin-conjugating enzyme]-L-cysteine.
- Ubiquitin-conjugating enzyme E2 32 (EC 2.3.2.23), 1 protein: S-ubiquitinyl-[E1 ubiquitin-activating enzyme]-L-cysteine + [E2 ubiquitin-conjugating enzyme]-L-cysteine = [E1 ubiquitin-activating enzyme]-L-cysteine + S-ubiquitinyl-[E2 ubiquitin-conjugating enzyme]-L-cysteine.
- Probable ubiquitin-conjugating enzyme E2 33 (EC 2.3.2.23), 1 protein: S-ubiquitinyl-[E1 ubiquitin-activating enzyme]-L-cysteine + [E2 ubiquitin-conjugating enzyme]-L-cysteine = [E1 ubiquitin-activating enzyme]-L-cysteine + S-ubiquitinyl-[E2 ubiquitin-conjugating enzyme]-L-cysteine.
- Ubiquitin-conjugating enzyme E2 34 (EC 2.3.2.23), 1 protein: S-ubiquitinyl-[E1 ubiquitin-activating enzyme]-L-cysteine + [E2 ubiquitin-conjugating enzyme]-L-cysteine = [E1 ubiquitin-activating enzyme]-L-cysteine + S-ubiquitinyl-[E2 ubiquitin-conjugating enzyme]-L-cysteine.
- Ubiquitin-conjugating enzyme E2 35 (EC 2.3.2.23), 1 protein: S-ubiquitinyl-[E1 ubiquitin-activating enzyme]-L-cysteine + [E2 ubiquitin-conjugating enzyme]-L-cysteine = [E1 ubiquitin-activating enzyme]-L-cysteine + S-ubiquitinyl-[E2 ubiquitin-conjugating enzyme]-L-cysteine.
- Ubiquitin-conjugating enzyme E2 36 (EC 2.3.2.23), 1 protein: S-ubiquitinyl-[E1 ubiquitin-activating enzyme]-L-cysteine + [E2 ubiquitin-conjugating enzyme]-L-cysteine = [E1 ubiquitin-activating enzyme]-L-cysteine + S-ubiquitinyl-[E2 ubiquitin-conjugating enzyme]-L-cysteine.
- Probable ubiquitin-conjugating enzyme E2 37 (EC 2.3.2.23), 1 protein: S-ubiquitinyl-[E1 ubiquitin-activating enzyme]-L-cysteine + [E2 ubiquitin-conjugating enzyme]-L-cysteine = [E1 ubiquitin-activating enzyme]-L-cysteine + S-ubiquitinyl-[E2 ubiquitin-conjugating enzyme]-L-cysteine.
- Putative ubiquitin-conjugating enzyme E2 38 (EC 2.3.2.23), 1 protein: S-ubiquitinyl-[E1 ubiquitin-activating enzyme]-L-cysteine + [E2 ubiquitin-conjugating enzyme]-L-cysteine = [E1 ubiquitin-activating enzyme]-L-cysteine + S-ubiquitinyl-[E2 ubiquitin-conjugating enzyme]-L-cysteine.
- Putative ubiquitin-conjugating enzyme E2 39 (EC 2.3.2.23), 1 protein: S-ubiquitinyl-[E1 ubiquitin-activating enzyme]-L-cysteine + [E2 ubiquitin-conjugating enzyme]-L-cysteine = [E1 ubiquitin-activating enzyme]-L-cysteine + S-ubiquitinyl-[E2 ubiquitin-conjugating enzyme]-L-cysteine.
- Ubiquitin-conjugating enzyme E2 5 (EC 2.3.2.23), 1 protein: S-ubiquitinyl-[E1 ubiquitin-activating enzyme]-L-cysteine + [E2 ubiquitin-conjugating enzyme]-L-cysteine = [E1 ubiquitin-activating enzyme]-L-cysteine + S-ubiquitinyl-[E2 ubiquitin-conjugating enzyme]-L-cysteine.
- Protein UNUSUAL FLORAL ORGANS, 1 protein
- E3 ubiquitin-protein ligase UPL1 (EC 2.3.2.26), 1 protein: S-ubiquitinyl-[E2 ubiquitin-conjugating enzyme]-L-cysteine + [acceptor protein]-L-lysine = [E2 ubiquitin-conjugating enzyme]-L-cysteine + N(6)-ubiquitinyl-[acceptor protein]-L-lysine.
- E3 ubiquitin-protein ligase UPL2 (EC 2.3.2.26), 1 protein: S-ubiquitinyl-[E2 ubiquitin-conjugating enzyme]-L-cysteine + [acceptor protein]-L-lysine = [E2 ubiquitin-conjugating enzyme]-L-cysteine + N(6)-ubiquitinyl-[acceptor protein]-L-lysine.
- E3 ubiquitin-protein ligase UPL3 (EC 2.3.2.26), 1 protein: S-ubiquitinyl-[E2 ubiquitin-conjugating enzyme]-L-cysteine + [acceptor protein]-L-lysine = [E2 ubiquitin-conjugating enzyme]-L-cysteine + N(6)-ubiquitinyl-[acceptor protein]-L-lysine.
- E3 ubiquitin-protein ligase UPL4 (EC 2.3.2.26), 1 protein: S-ubiquitinyl-[E2 ubiquitin-conjugating enzyme]-L-cysteine + [acceptor protein]-L-lysine = [E2 ubiquitin-conjugating enzyme]-L-cysteine + N(6)-ubiquitinyl-[acceptor protein]-L-lysine.
- E3 ubiquitin-protein ligase UPL5 (EC 2.3.2.26), 1 protein: S-ubiquitinyl-[E2 ubiquitin-conjugating enzyme]-L-cysteine + [acceptor protein]-L-lysine = [E2 ubiquitin-conjugating enzyme]-L-cysteine + N(6)-ubiquitinyl-[acceptor protein]-L-lysine.
- E3 ubiquitin-protein ligase UPL6 (EC 2.3.2.26), 1 protein: S-ubiquitinyl-[E2 ubiquitin-conjugating enzyme]-L-cysteine + [acceptor protein]-L-lysine = [E2 ubiquitin-conjugating enzyme]-L-cysteine + N(6)-ubiquitinyl-[acceptor protein]-L-lysine.
- E3 ubiquitin-protein ligase UPL7 (EC 2.3.2.26), 1 protein: S-ubiquitinyl-[E2 ubiquitin-conjugating enzyme]-L-cysteine + [acceptor protein]-L-lysine = [E2 ubiquitin-conjugating enzyme]-L-cysteine + N(6)-ubiquitinyl-[acceptor protein]-L-lysine.
- Putative E3 ubiquitin-protein ligase XBAT31 (EC 2.3.2.27), 1 protein: S-ubiquitinyl-[E2 ubiquitin-conjugating enzyme]-L-cysteine + [acceptor protein]-L-lysine = [E2 ubiquitin-conjugating enzyme]-L-cysteine + N(6)-ubiquitinyl-[acceptor protein]-L-lysine.
- E3 ubiquitin-protein ligase XBAT32 (EC 2.3.2.27), 1 protein: S-ubiquitinyl-[E2 ubiquitin-conjugating enzyme]-L-cysteine + [acceptor protein]-L-lysine = [E2 ubiquitin-conjugating enzyme]-L-cysteine + N(6)-ubiquitinyl-[acceptor protein]-L-lysine.
- E3 ubiquitin-protein ligase XBAT33 (EC 2.3.2.27), 1 protein: S-ubiquitinyl-[E2 ubiquitin-conjugating enzyme]-L-cysteine + [acceptor protein]-L-lysine = [E2 ubiquitin-conjugating enzyme]-L-cysteine + N(6)-ubiquitinyl-[acceptor protein]-L-lysine.
- Putative E3 ubiquitin-protein ligase XBAT34 (EC 2.3.2.27), 1 protein: S-ubiquitinyl-[E2 ubiquitin-conjugating enzyme]-L-cysteine + [acceptor protein]-L-lysine = [E2 ubiquitin-conjugating enzyme]-L-cysteine + N(6)-ubiquitinyl-[acceptor protein]-L-lysine.
